Organism: Homo sapiens
Category: Drug Action

## Compounds and other labels in the diagram
Selenic acid

Pathway: Selenic acid Drug Metabolism Action Pathway (SMP0144544, PW146212)